Reaction: H2O + Glycerophosphoglycerol <-> sn-Glycerol 3-phosphate + Glycerol (SABIO-RK)

Arabidopsis thaliana: glycerophosphodiester phosphodiesterase (EC 3.1.4.46), GDPDL1 (Q7Y208). Source: Characterization of the Arabidopsis glycerophosphodiester phosphodiesterase (GDPD) family reveals a role of the plastid-localized AtGDPD1 in maintaining cellular phosphate homeostasis under phosphate starvation (PMID 21323773).
  - Glycerophosphoglycerol + H2O => Glycerol + sn-Glycerol 3-phosphate; cofactor Mg2+; concentration(Glycerophosphoglycerol) 0.0005 M, Vmax 9.333e-06 ± 1.167e-06 mol s^-1 g^-1, concentration(Mg2+) 0.005 M
  - Glycerophosphoglycerol + H2O => Glycerol + sn-Glycerol 3-phosphate; cofactor Ca2+; concentration(Glycerophosphoglycerol) 0.0005 M, concentration(Ca2+) 0.005 M, Vmax 3.883e-05 ± 3.167e-06 mol s^-1 g^-1
Arabidopsis thaliana: glycerophosphodiester phosphodiesterase (EC 3.1.4.46), GDPD1 (Q9SGA2). Source: Characterization of the Arabidopsis glycerophosphodiester phosphodiesterase (GDPD) family reveals a role of the plastid-localized AtGDPD1 in maintaining cellular phosphate homeostasis under phosphate starvation (PMID 21323773).
  - H2O + Glycerophosphoglycerol => Glycerol + sn-Glycerol 3-phosphate; cofactor Mg2+; concentration(Mg2+) 0.005 M, Vmax 0.0002188 ± 7.333e-06 mol s^-1 g^-1, concentration(Glycerophosphoglycerol) 0.0005 M
  - H2O + Glycerophosphoglycerol => sn-Glycerol 3-phosphate + Glycerol; cofactor Ca2+; concentration(Glycerophosphoglycerol) 0.0005 M, concentration(Ca2+) 0.005 M, Vmax 3.15e-05 ± 2.833e-06 mol s^-1 g^-1
Escherichia coli: glycerophosphodiester phosphodiesterase (EC 3.1.4.46), glpQ (P09394). Source: Periplasmic glycerophosphodiester phosphodiesterase of Escherichia coli, a new enzyme of the glp regulon (PMID 6304089).
  - H2O + Glycerophosphoglycerol => sn-Glycerol 3-phosphate + Glycerol; activated by Ca2+; pH 9, 25 °C; Km(Glycerophosphoglycerol) 0.0002 M, concentration(unknown compound) 0.0002 to 0.002 mg/ml, Vmax 0.0003667 katal g^-1, concentration(Glycerophosphoglycerol) 0 to 0.0005 M, concentration(Ca2+) 0.01 M